sodium cyanate
Rattus norvegicus, Comparative Toxicogenomics Database, MeSH C009281

Effects on cell and tissue processes:
- [6-Cyano-7-nitroquinoxaline-2,3-dione co-treated with 2-Amino-5-phosphonovalerate] inhibits the reaction [sodium cyanate results in increased synaptic transmission, glutamatergic], in Spinal Cord, Neurons, Cells, Cultured (PMID 39608576)
- sodium cyanate results in increased synaptic transmission, glutamatergic, in Spinal Cord, Neurons, Cells, Cultured (PMID 39608576)
- [Tetrodotoxin co-treated with 2-Amino-5-phosphonovalerate] inhibits the reaction [sodium cyanate results in increased synaptic transmission, glutamatergic], in Spinal Cord, Neurons, Cells, Cultured (PMID 39608576)
